Antrodan alleviated the HFD-induced NAFLD via the
Antrodan Alleviates High-Fat and High-Fructose Diet-Induced Fatty Liver Disease in C57BL/6 Mice Model via AMPK/Sirt1/SREBP-1c/PPARγ Pathway. Charng-Cherng Chyau, et al. Int J Mol Sci. 2020 Jan;21(1):360. PMC6981486, F9

Antrodan alleviated the HFD-induced NAFLD via the. AMPK/SREBP-1c/PPARγ pathway HFD: High fat-high fructose diet. NAFLD: non-alcoholic fatty liver disease. ACC1: Acetyl-CoA carboxylase-1; AMPK: AMP-activated protein kinase; p-AMPK: phosphor-AMP-activated protein kinase; FAS: fatty acid synthase; FFA: free fatty acids; LCAc-CoA: long chain acyl CoA. PPARγ: Peroxisome proliferator-activated receptor gamma; SREBP-1c: Sterol regulatory element-binding protein-1c. TG: triglycerides; CPT-1: carnitine palmitoyltransferase I. The major part of fructose was transported into the hepatocytes is converted into glucose, which induces insulin resistance. The latter in turn increases the low energy index AMP/ATP, together with the adiponectin induced by Antrodan induces the conversion of AMPK into pAMPK. pAMPK increases the ratio NAD+/NADH and upregulates SIRT1. Working together with pAMPK, SIRT1 suppressed the insulin resistance and the level of TG, and the activity of FAS, ACC1 and malonyl-CoA biosynthesis, leading to enhanced CPT-1 and β-oxidation.

Possible Homo sapiens genes, matched automatically to the figure's text: CD36, PRKAG2, PRKAA1, PRKAA2, PRKAB1, PRKAB2, PRKAG1, PRKAG3, SIRT1, TNFRSF13B, PPARGC1A, CHPT1
